Glycerol degradation via glycerol kinase pathway: steps and enzymes across species

Class: Polyol metabolism. Curated in 454 organisms.

Sub-pathway: sn-glycerol 3-phosphate from glycerol
Step 1 of 1:
- Glycerol kinase (EC 2.7.1.30), 413 proteins: glycerol + ATP = sn-glycerol 3-phosphate + ADP + H(+)
- Glycerol kinase 2 (EC 2.7.1.30), 11 proteins: glycerol + ATP = sn-glycerol 3-phosphate + ADP + H(+)
- Glycerol kinase 1 (EC 2.7.1.30), 8 proteins: glycerol + ATP = sn-glycerol 3-phosphate + ADP + H(+)
- Glycerol kinase 5 (EC 2.7.1.30), 6 proteins: glycerol + ATP = sn-glycerol 3-phosphate + ADP + H(+)
- Glycerol kinase 3 (EC 2.7.1.30), 2 proteins: glycerol + ATP = sn-glycerol 3-phosphate + ADP + H(+)
- Probable glycerol kinase (EC 2.7.1.30), 2 proteins: glycerol + ATP = sn-glycerol 3-phosphate + ADP + H(+)
- Glycerol kinase, glycosomal (EC 2.7.1.30), 1 protein: glycerol + ATP = sn-glycerol 3-phosphate + ADP + H(+)

Sub-pathway: glycerone phosphate from sn-glycerol 3-phosphate (aerobic route)
Step 1 of 1:
- Aerobic glycerol-3-phosphate dehydrogenase (EC 1.1.5.3), 15 proteins: a quinone + sn-glycerol 3-phosphate = dihydroxyacetone phosphate + a quinol
- Glycerol-3-phosphate dehydrogenase, mitochondrial (EC 1.1.5.3), 3 proteins: a quinone + sn-glycerol 3-phosphate = dihydroxyacetone phosphate + a quinol
- Glycerol 3-phosphate oxidase (EC 1.1.3.21), 2 proteins: sn-glycerol 3-phosphate + O2 = dihydroxyacetone phosphate + H2O2
- Glycerol 3-phosphate dehydrogenase (EC 1.1.99.-), 1 protein: sn-glycerol 3-phosphate + A = dihydroxyacetone phosphate + AH2

Sub-pathway: glycerone phosphate from sn-glycerol 3-phosphate (anaerobic route)
Step 1 of 1:
- Anaerobic glycerol-3-phosphate dehydrogenase subunit B (EC 1.1.5.3), 75 proteins: a quinone + sn-glycerol 3-phosphate = dihydroxyacetone phosphate + a quinol
- Glycerol-3-phosphate dehydrogenase, mitochondrial (EC 1.1.5.3), 5 proteins: a quinone + sn-glycerol 3-phosphate = dihydroxyacetone phosphate + a quinol
- Anaerobic glycerol-3-phosphate dehydrogenase subunit A (EC 1.1.5.3), 4 proteins: a quinone + sn-glycerol 3-phosphate = dihydroxyacetone phosphate + a quinol
- Anaerobic glycerol-3-phosphate dehydrogenase subunit C, 3 proteins
- Probable anaerobic glycerol-3-phosphate dehydrogenase subunit B (EC 1.1.5.3), 2 proteins: a quinone + sn-glycerol 3-phosphate = dihydroxyacetone phosphate + a quinol
- Probable glycerol-3-phosphate dehydrogenase, mitochondrial (EC 1.1.5.3), 2 proteins: a quinone + sn-glycerol 3-phosphate = dihydroxyacetone phosphate + a quinol
- Anaerobic glycerol-3-phosphate dehydrogenase subunit A1 (EC 1.1.5.3), 1 protein: a quinone + sn-glycerol 3-phosphate = dihydroxyacetone phosphate + a quinol
- Anaerobic glycerol-3-phosphate dehydrogenase subunit A2 (EC 1.1.5.3), 1 protein: a quinone + sn-glycerol 3-phosphate = dihydroxyacetone phosphate + a quinol
- Glycerol-3-phosphate dehydrogenase SDP6, mitochondrial (EC 1.1.5.3), 1 protein: a quinone + sn-glycerol 3-phosphate = dihydroxyacetone phosphate + a quinol
- Probable glycerol-3-phosphate dehydrogenase (EC 1.1.5.3), 1 protein: a quinone + sn-glycerol 3-phosphate = dihydroxyacetone phosphate + a quinol
